ACSM3 (Homo sapiens): relations recorded in Comparative Toxicogenomics Database
Gene-to-gene relations here were derived automatically, often by joining two papers through a shared chemical. They need not mean that one gene acts on the other.

ACSM3 has its expression controlled by NOG [PMID 27188386]; PPARA [PMID 19710929]; PPARG [PMID 16197558]; TP53 [PMID 15016801].
ACSM3 is affected by 17beta-estradiol [PMID 19484750, 20106945, 20660070]; 2,3,7,8-tetrachlorodibenzodioxine [PMID 19770486, 21215274, 21724226, 21998131, 22539624]; 5-fluorouracil; BKM120 [PMID 36139627]; CGP 52608 [PMID 28238834]; Heliotrine [PMID 26100227, 32419051]; N(alpha)-methyl-L-tryptophan [PMID 31054353]; O-methyleugenol [PMID 32234424]; Resveratrol [PMID 26667767]; Senkirkine [PMID 26100227]; aflatoxin B1 [PMID 19770486, 20106945, 22100608, 27153756]; all-trans-retinoic acid [PMID 33167477]; belinostat [PMID 27188386]; benzo[a]pyrene [PMID 19770486, 21632981, 27901495, 32234424]; carbamazepine [PMID 25979313]; ciglitazone [PMID 16197558]; cobalt dichloride [PMID 22941251]; cyclosporin A [PMID 20106945, 25562108, 27989131]; dicrotophos [PMID 28302478]; dorsomorphin [PMID 27188386]; doxorubicin [PMID 29803840]; entinostat [PMID 26272509, 27188386]; hydrogen peroxide [PMID 34581912]; iron dichloride [PMID 35984750]; isotretinoin [PMID 20436886].
ACSM3 is affected by lead(0) [PMID 37386098]; lipopolysaccharide [PMID 26667767]; methylmercury chloride [PMID 28001369]; nickel atom [PMID 24768652]; panobinostat [PMID 26272509]; paracetamol [PMID 25704631, 29067470]; phenylmercury acetate [PMID 27188386]; pirinixic acid [PMID 19710929]; progesterone [PMID 20660070]; pyrrolizidine alkaloid [PMID 26100227]; quercetin [PMID 21632981]; senecionine [PMID 26100227]; silicon dioxide [PMID 25351596, 25895662]; sodium arsenite [PMID 28589171, 29301061, 29361514, 34032870]; sotorasib [PMID 36139627]; sulforaphane [PMID 26833863]; trametinib [PMID 36139627]; trichostatin A [PMID 24935251, 26272509, 27188386]; valproic acid [PMID 23179753, 24383497, 26272509, 27188386, 29154799, 29501571]; vorinostat [PMID 26272509, 27188386]; zoledronic acid [PMID 24714768].
ACSM3 is in a complex with RORA.